Apigenin
Drosophila melanogaster, Comparative Toxicogenomics Database, MeSH D047310

Apigenin results in decreased activity of protein:
- Decay, CASP9, Cat, Sod1 (PMID 36027948)
